Caption: Hypothetical proto-anabolic network consisting of the AcCoA pathway (CO2 to AcCoA) and the rTCA cycle, including the epicycle for oxaloacetate synthesis, showing the role of its intermediates as universal biosynthetic precursors (ref. , ). Variants with an incomplete rTCA cycle that stops after step F have also been proposed (refs. , ).
Paper: Metals promote sequences of the reverse Krebs cycle. Kamila B. Muchowska, et al. Nat Ecol Evol. 2017 Nov;1(11):1716-1721. PMC5659384, F1
Pathway figure: Hypothetical proto-anabolic network consisting of the AcCoA pathway (CO2 to AcCoA) and the rTCA cycle, including the epicycle for oxaloacetate synthesis, showing the role of its intermediates as universal biosynthetic precursors (ref
